didymin
Bos taurus, Comparative Toxicogenomics Database, MeSH C552234

Interactions in context:
- didymin inhibits the reaction [INS protein results in decreased uptake of 2-(N-(7-nitrobenz-2-oxa-1,3-diazol-4-yl)amino)-2-deoxyglucose] (PMID 30928401)
